Prkcd
Mus musculus, iPTMnet

Note: the organism is that of the substrates

Substrates (phosphorylation sites) (4):
- Itgb7 (integrin beta 7): T782 (SIGNOR); PMID 12682249
- Egfr (epidermal growth factor receptor): T680 (SIGNOR); PMID 1860884
- Card9 (caspase recruitment domain family, member 9): T231 (RLIMS-P); PMID 22265677
- Prkcd (protein kinase C, delta): T505 (UniProt); PMID 18025218
